Organism: Bacillus subtilis 168
Source: DBTBS 4.1

Genes
Genes Synonyms Direction Genome position Function COG ID
ybaK ybxH + 156109..156552

 
cwlD
+ 156612..157325 COG0860M

Operon evidence: Northern blotting (1.2 kb transcript)
Reference: Sekiguchi J, et al. (1995)
Comments: Internal promoter in front of cwlD, leading to a 0.73 kb transcript.

Promoters

Binding factor Regulation Location Absolute position Binding seq.(cis-element) Experimental evidence
LexA Negative -124:-101 155965..155988 ATTACAGAACATTTGTTCCTCACC Au N, et al. (2005): GS AR DB
SigG Promoter -42:+5 156047..156093 AATTCGGGCATTGTTTCATCATCCAAACCTCAAAATAATCGGTAAAA Sekiguchi J, et al. (1995): PE NB DB
SigE Promoter -39:+10 156549..156597 GTAATCATATTTCCCGACCCTGTCCCATAGTTATGTAATAACGGACAAG Sekiguchi J, et al. (1995): PE NB DB

Terminator

Terminator sequence Absolute position Position from stop codon Free energy [kcal/mol] Downstream of
GGAGACCCTCCGGAGTAATGGAGGGTTTTCTTGTGGTTCT
     >>>>>>>      <<<<<<<
157313..157332
-12..7
-13.3
cwlD

Regulated operon: ybaK-cwlD
